Organisms with evidence: Zea mays, Zea mays
Source: PlantCyc 17.0

Steps:
1. spermine + dioxygen + H2O => N-(3-aminopropyl)-4-aminobutanal + propane-1,3-diamine + hydrogen peroxide (EC 1.5.3.14)
   enzyme: spermine oxidase [Zea mays], encoded by MPAO; evidence: PMID 9598979, 10368296, 11432750. Note: Polyamine oxidases catalyze the oxidation of polyamines (PAO) at the secondary amino group. Plants PAOs, which apparently occur mainly in the cell wall of monocots, have been purified and partially characterized from a few species [PMID 11164591]. PAOs oxidize spermidine and spermine to 4-aminobutanal and N-(3-aminopropyl)-4-butanal, respectively, plus 1,3-diaminopropane and H2 O2. As these compounds cannot be converted directly to other polyamines, this class of PAO is considered to be involved in the terminal catabolism of polyamines. A monomeric maize PAO (MPAO) has been purified. It is to date the only PAO for which the tertiary structure has been determined. Unlike barley PAO (BPAO2), MPAO exhibits very similar Km values for both spermine and spermidine at their optimal pH (pH 6.5, Km spermine value of 27 μM and Km spermidine value of 10 μM) or at pH 5.5 for spermine (Km spermine value of 13 μM) and pH 8.0 for spermidine (Km spermine value of 8 μM).
   enzyme: polyamine oxidase [Hordeum vulgare], encoded by BPAO2; evidence: PMID 11432750. Note: Polyamine oxidases catalyze the oxidation of polyamines (PAO) at the secondary amino group. Plants PAOs, which apparently occur mainly in the cell wall of monocots, have been purified and partially characterized from a few species [PMID 11164591]. PAOs oxidize spermidine and spermine to 4-aminobutanal and N-(3-aminopropyl)-4-butanal, respectively, plus 1,3-diaminopropane and H2 O2. As these compounds cannot be converted directly to other polyamines, this class of PAO is considered to be involved in the terminal catabolism of polyamines. Two symplastic barley PAO isozymes were identified encoded by G-7147 and BPAO2. The mRNA of the former was shown by RT-PCR to be expressed essentially in ear of barley plants, but BPAO1 protein was not purified and/or characterized. BPAO2 mRNA on the other hand was shown to be expressed in all the barley tissues analyzed and was shown to be the predominant product of BPAO gene expression. The BPAO2 protein was purified from 2-day-old seedlings after exposure to natural light for 4 days (optimal starting material for both enzyme content and activity ). Barley BPAO2 is stable at pH values below 6, is not active towards monoamines and diamines, and loses its activity with both spermidine and spermine as substrates. BPAO2 activity was maximal at pH 5.5 with spermine and at pH 8.0 with spermidine. Interestingly, BPAO2 has a second pH optimum for spermine at pH 8.0 with an activity equivalent to 40% of that at pH 5.5.
2. N-(3-aminopropyl)-4-aminobutanal => 1-(3-aminopropyl)-pyrrolinium + H2O (spontaneous)
3. 1-(3-aminopropyl)-pyrrolinium => H+ + 1,5-diazabicyclononane (spontaneous)
4. 4-aminobutanal <=> 1-pyrroline + H2O (EC 2.6.1.82; spontaneous)
5. spermidine + dioxygen + H2O => propane-1,3-diamine + 4-aminobutanal + hydrogen peroxide (EC 1.5.3.14)
   enzyme: spermidine oxidase [Zea mays], encoded by MPAO; evidence: PMID 9598979, 10368296, 11432750. Note: Polyamine oxidases catalyze the oxidation of polyamines (PAO) at the secondary amino group. Plants PAOs, which apparently occur mainly in the cell wall of monocots, have been purified and partially characterized from a few species [PMID 11164591]. PAOs oxidize spermidine and spermine to 4-aminobutanal and N-(3-aminopropyl)-4-butanal, respectively, plus 1,3-diaminopropane and H2 O2. As these compounds cannot be converted directly to other polyamines, this class of PAO is considered to be involved in the terminal catabolism of polyamines. A monomeric maize PAO (MPAO) has been purified. It is to date the only PAO for which the tertiary structure has been determined. Unlike barley PAO (BPAO2), MPAO exhibits very similar Km values for both spermine and spermidine at their optimal pH (pH 6.5, Km spermine value of 27 μM and Km spermidine value of 10 μM) or at pH 5.5 for spermine (Km spermine value of 13 μM) and pH 8.0 for spermidine (Km spermine value of 8 μM).
   enzyme: spermidine oxidase [Glycine max], gene not recorded (protein polyamine oxidase (propane-1,3-diamine-forming)); inhibited by aniline (competitive), dicyclohexylamine (competitive), 1-piperidinium (competitive), cyclohexylamine (competitive); evidence: PMID 9598979, 11164591. Note: This enzyme, found in the cell walls of monocot plants, oxidizes spermine and spermidine at the four-carbon side of their secondary amine, forming propane-1,3-diamine and hydrogen peroxide. As the products cannot be converted directly to other polyamines, this class of polyamine oxidases is considered to be involved in the terminal catabolism of polyamines. The enzyme also accepts N1-acetylspermine as substrate, but is quickly inactivated during the reaction.
   enzyme: polyamine oxidase [Hordeum vulgare], encoded by BPAO2; evidence: PMID 11432750. Note: Polyamine oxidases catalyze the oxidation of polyamines (PAO) at the secondary amino group. Plants PAOs, which apparently occur mainly in the cell wall of monocots, have been purified and partially characterized from a few species [PMID 11164591]. PAOs oxidize spermidine and spermine to 4-aminobutanal and N-(3-aminopropyl)-4-butanal, respectively, plus 1,3-diaminopropane and H2 O2. As these compounds cannot be converted directly to other polyamines, this class of PAO is considered to be involved in the terminal catabolism of polyamines. Two symplastic barley PAO isozymes were identified encoded by G-7147 and BPAO2. The mRNA of the former was shown by RT-PCR to be expressed essentially in ear of barley plants, but BPAO1 protein was not purified and/or characterized. BPAO2 mRNA on the other hand was shown to be expressed in all the barley tissues analyzed and was shown to be the predominant product of BPAO gene expression. The BPAO2 protein was purified from 2-day-old seedlings after exposure to natural light for 4 days (optimal starting material for both enzyme content and activity ). Barley BPAO2 is stable at pH values below 6, is not active towards monoamines and diamines, and loses its activity with both spermidine and spermine as substrates. BPAO2 activity was maximal at pH 5.5 with spermine and at pH 8.0 with spermidine. Interestingly, BPAO2 has a second pH optimum for spermine at pH 8.0 with an activity equivalent to 40% of that at pH 5.5.

Genes (2): MPAO, BPAO2

The pathway described above is: spermine and spermidine degradation II

Identifier: PWY-6440
Pathway class: Spermine and Spermidine Degradation
Linked pathways: propane-1,3-diamine -> β-alanine biosynthesis I
Expected taxonomic range: Viridiplantae
References: PMID 1366693, 15064377, 16406305, 18583528

Summary:
General Background Polyamines are widespread in both prokaryotes and eukaryotes, with spermine, spermidine, and putrescine being the most abundant ones. Polyamines play important roles in cell growth and differentiation, in response to abiotic stress such as potassium deficiency, osmotic shock, drought and salt stress, and in plant-pathogen interactions. In plants, polyamines can be degraded via two routes, the so-called terminal catabolic pathway and the back-conversion pathway. In both cases, H2O2 was produced as a by-product. In the terminal catabolic pathway, plant apoplastic polyamine oxidases (PAOs) oxidize spermine and spermidine to 1,3-diaminopropane, H2O2 and the corresponding aminoaldehydes. These compounds cannot be converted directly to other polyamines. Therefore, this route is referred to as the terminal catabolic pathway [PMID 16406305]. In the back-conversion pathway, polyamines are interconverted. The peroxisome-localized PAOs oxidize spermine to spermidine, and then oxidize spermidine to putrescine [PMID 18583528]. Putrescine can be further degraded by putrescine oxidase (see putrescine degradation IV). About This Pathway The terminal catabolic pathway has only been found in monocots. PAOs involved in this route have been characterized in maize, barley, millet, and oat [PMID 1366693]. The association of these PAOs with cell walls suggested they could play specific roles in apoplastic processes such as cell wall maturation and lignification, wound healing, and cell wall reinforcement during pathogen invasion. 1,3-diaminopropane formed from either spermine or spermidine, is a precursor in β-alanine biosynthesis I.
